sulfoquinovosyl diacylglycerol biosynthesis

Organisms with evidence: Synechococcus elongatus PCC 7942 = FACHB-805, Arabidopsis thaliana, Cereibacter sphaeroides
Source: MetaCyc

Steps:
1. UDP-α-D-glucose + sulfite + H+ => UDP-α-D-sulfoquinovopyranose + H2O (EC 3.13.1.1; RXN-1223)
   enzyme: UDP-sulfoquinovose synthase [Synechococcus elongatus], encoded by sqdB (Q54734)
   enzyme: UDP-sulfoquinovose synthase [Arabidopsis thaliana], encoded by SQD1 (At4g33030); cofactors: NAD+
2. UDP-α-D-sulfoquinovopyranose + a 1,2-diacyl-sn-glycerol => an 6-sulfo-α-D-quinovosyl diacylglycerol + UDP + H+ (EC 2.4.1.M2; RXN-1224)
   enzyme: UDP-sulfoquinovose:DAG sulfoquinovosyltransferase [Arabidopsis thaliana], encoded by SQD2 (At5g01220); located in chloroplast
   enzyme: sulfoquinovosyldiacylglycerol synthase [Cereibacter sphaeroides], encoded by sqdD (Q3J3A9)
   enzyme: sulfoquinovosyldiacylglycerol synthase [Synechococcus elongatus], encoded by sqdX (Q9R6U1)

Genes (5): sqdB, SQD1, SQD2, sqdD, sqdX

Identifier: PWYQT-4427
Synonyms: SQDG biosynthesis
Pathway class: Fatty Acid and Lipid Biosynthesis
Expected taxonomic range: Bacteria; stramenopiles; Rhodophyta; Viridiplantae
